MNXR100822: L isoleucine reversible transport via proton symport

Reaction: PMF (MNXM01) [side 1] + L-isoleucine (MNXM728337) [side 1] = PMF (MNXM01) [side 2] + L-isoleucine (MNXM728337) [side 2]
Mass and charge balanced. Transport between compartments.
Compounds:
- PMF (MNXM01; mnx:PMF), H, charge 1, SMILES [H+]
- L-isoleucine (MNXM728337; chebi:58045), C6H13NO2, charge 0, SMILES CC[C@H](C)[C@H]([NH3+])C(=O)[O-]

The same reaction in each source database:
- BiGG ILEt2r (L isoleucine reversible transport via proton symport): H+ [cytosol] + L-Isoleucine [cytosol] = H+ [extracellular] + L-Isoleucine [extracellular]
- BiGG ILEt2rpp (L-isoleucine reversible transport via proton symport (periplasm)): H+ [cytosol] + L-Isoleucine [cytosol] = H+ [periplasm] + L-Isoleucine [periplasm]
- BiGG ILEt7 (L isoleucine transport out via proton symport vacuolar): H+ [cytosol] + L-Isoleucine [cytosol] = H+ [vacuole] + L-Isoleucine [vacuole]
- BiGG ILEth (Vacuolar amino acid transporter (ile-L), chloroplast): H+ [chloroplast] + L-Isoleucine [chloroplast] = H+ [cytosol] + L-Isoleucine [cytosol]
- BiGG ILEtm (Vacuolar amino acid transporter (ile-L), mitochondrial): H+ [mitochondrion] + L-Isoleucine [mitochondrion] = H+ [cytosol] + L-Isoleucine [cytosol]
- ModelSEED rxn05244 (TRANS-RXNBWI-115637.ce.maizeexp.ILE_ILE; Branched chain amino acid:H+ symporter (Isoleucine); L-isoleucine reversible transport via proton symport; L-isoleucine transport in via proton symport; L-isoleucine transport out via proton symport; amino acid transporter (ile-L)): H+ [outside] + L-Isoleucine [outside] = H+ [inside] + L-Isoleucine [inside]
- ModelSEED rxn08746 (L-isoleucine reversible transport via proton symport (periplasm); Branched chain amino acid:H+ symporter (Isoleucine); ILEt2rpp; L-isoleucine reversible transport via proton symport; L-isoleucine transport in via proton symport; L-isoleucine transport out via proton symport; amino acid transporter (ile-L)): H+ [outside] + L-Isoleucine [outside] = H+ [inside] + L-Isoleucine [inside]
- ModelSEED rxn11110 (branched chain amino acid permease; rll_76): H+ [outside] + Isoleucine [outside] = H+ [inside] + L-Isoleucine [inside]
- ModelSEED rxn13322 (L-isoleucine transport out via proton symport, vacuolar; Branched chain amino acid:H+ symporter (Isoleucine); ILEt7; L-isoleucine reversible transport via proton symport; L-isoleucine transport in via proton symport; L-isoleucine transport out via proton symport; amino acid transporter (ile-L)): H+ [outside] + L-Isoleucine [outside] = H+ [inside] + L-Isoleucine [inside]
- ModelSEED rxn34385 (Vacuolar amino acid transporter (ile-L), chloroplast; Branched chain amino acid:H+ symporter (Isoleucine); L-isoleucine reversible transport via proton symport; L-isoleucine transport in via proton symport; L-isoleucine transport out via proton symport; R_ILEth; amino acid transporter (ile-L)): H+ [inside] + L-Isoleucine [inside] = H+ [outside] + L-Isoleucine [outside]
- ModelSEED rxn34507 (Vacuolar amino acid transporter (ile-L), mitochondrial; Branched chain amino acid:H+ symporter (Isoleucine); L-isoleucine reversible transport via proton symport; L-isoleucine transport in via proton symport; L-isoleucine transport out via proton symport; R_ILEtm; amino acid transporter (ile-L)): H+ [inside] + L-Isoleucine [inside] = H+ [outside] + L-Isoleucine [outside]
- VMH ILEt2: h [extracellular] + L-isoleucine [extracellular] => h [cytosol] + L-isoleucine [cytosol]
- VMH ILEt2pp: h [periplasm] + L-isoleucine [periplasm] => h [cytosol] + L-isoleucine [cytosol]
- VMH ILEt2r: h [extracellular] + L-isoleucine [extracellular] => h [cytosol] + L-isoleucine [cytosol]
- VMH ILEt2rpp: h [periplasm] + L-isoleucine [periplasm] => h [cytosol] + L-isoleucine [cytosol]
